Heme O biosynthesis in Trichormus variabilis (strain ATCC 29413 / PCC 7937) (Anabaena variabilis)

Class: Porphyrin-containing compound metabolism

Sub-pathway: heme O from protoheme
Step 1 of 1: Protoheme IX farnesyltransferase, gene ctaB (Ava_0526), UniProt Q3MFT6, EC 2.5.1.141
  heme b + (2E,6E)-farnesyl diphosphate + H2O = Fe(II)-heme o + diphosphate [RHEA:28070]
  Location: Cell inner membrane; Multi-pass membrane protein
  Function: Converts heme B (protoheme IX) to heme O by substitution of the vinyl group on carbon 2 of heme B porphyrin ring with a hydroxyethyl farnesyl side group.
  Evidence for the pathway: by sequence model
